Methylcorrinoid (cpd12809) in ModelSEED biochemistry

formula C20H4CoN4R21, charge 2, mass 306.0; SMILES */C1=C2/N=C(/C(*)=C3\[NH+]=C(/C(*)=C4\[N]([Co+][CH3])C(*)(C(*)(*)C4(*)*)C4(*)N=C1C(*)(*)C4(*)*)C(*)(*)C3(*)*)C(*)(*)C2(*)*

Synonyms: Corrinoid protein Co2+-CH3; Methyl-Co(III) corrinoid protein; Methylcorrinoid protein

KEGG C06020

Formed in:
- H+ + 5-Methyltetrahydrofolate + Corrinoid <=> Tetrahydrofolate + Methylcorrinoid (rxn06149, EC 2.1.1.-, 2.1.1.258)
- Acetyl-CoA + Corrinoid <=> CO2 + Methylcorrinoid (rxn06847, EC 1.2.99.2)
- Acetyl-CoA + 2 H+ + Corrinoid <=> CoA + CO + Methylcorrinoid (rxn12080, EC 2.3.1.169)
- H+ + Methanol + Corrinoid <=> H2O + Methylcorrinoid (rxn39460)
- MTTL + Corrinoid <=> H2S + Methylcorrinoid (rxn39963)
- H+ + Methanamine + Corrinoid <=> NH3 + Methylcorrinoid (rxn39968)
- H+ + (CH3)2NH + Corrinoid <=> Methanamine + Methylcorrinoid (rxn39969)
- H+ + (CH3)3N + Corrinoid <=> (CH3)2NH + Methylcorrinoid (rxn39970)
- H+ + Corrinoid + artilacer <=> (CH3)3N + Methylcorrinoid (rxn39971)
Consumed in:
- CoA + CO2 + H+ + 2 e- + Methylcorrinoid <=> H2O + Acetyl-CoA + Corrinoid (rxn16164, EC 1.2.7.4, 1.2.99.2)
- CoA + CO2 + H+ + Reducedferredoxin + Methylcorrinoid <=> H2O + Acetyl-CoA + Oxidizedferredoxin + Corrinoid (rxn39948)
- CoM + Methylcorrinoid <=> H+ + Methyl CoM + Corrinoid (rxn39962)
- Methylcorrinoid + tetrahydrosarcinapterin <=> H+ + Corrinoid + 5-Methyl-H4SPT (rxn40200)